Curated chemical-gene interactions, Comparative Toxicogenomics Database (part 1 of 2)
Organism: Mus musculus

The compound results in decreased expression of mRNA:
- mt-Atp6, mt-Atp8, Ca2, mt-Co1, mt-Co2, mt-Co3, Ctsk, mt-Cytb, Itgb3, Mmp9, mt-Nd1, mt-Nd2, mt-Nd3, mt-Nd4, mt-Nd4l, mt-Nd5, mt-Nd6, Tnfrsf11a (PMID 31238089)
- Alpl, Nes, Runx2 (PMID 16772336)

The compound results in increased expression of mRNA:
- Bnip3l (PMID 11832486)
- Epo (PMID 10756076)
- Ero1a (PMID 12752442)
- Gbe1 (PMID 15094311)
- Lcn2 (PMID 23086747)
- Mir210 (PMID 24577088)
- Nos2 (PMID 18073202)
- Tfrc (PMID 11054110)
- Tubb3 (PMID 16772336)

The compound results in decreased expression of protein:
- Dnajb1, Hspa8, Lamp2 (PMID 39643152)
- Ndufb8, Sdhb (PMID 31238089)
- Fth1 (PMID 16777245)

The compound results in increased expression of protein:
- Slc40a1, Tfrc (PMID 31238089)
- Bax (PMID 39643152)
- Ptgs2 (PMID 16527254)

The compound results in increased cleavage of protein:
- Casp3, Casp9, Parp1 (PMID 39643152)

The compound results in increased activity of protein:
- Aco1, Ireb2 (PMID 11054110)

The compound results in increased phosphorylation of protein:
- Mapk1, Mapk3 (PMID 16527254)

The compound results in decreased activity of protein:
- Acp5 (PMID 31238089)

The compound affects the expression of mRNA:
- Atp6v0d2 (PMID 31238089)

The compound deficiency results in increased expression of mRNA:
- Epo (PMID 10756076)

The compound deficiency results in increased stability of mRNA:
- Epo (PMID 10756076)

The compound affects the localization of protein:
- Hif1a (PMID 16772336)

Interactions in context:
- the compound affects the reaction [AADAC protein affects the reaction [Acetaminophen results in increased expression of GPT protein]] (PMID 39367970)
- the compound affects the reaction [AADAC protein affects the reaction [Carbon Tetrachloride results in increased expression of GPT protein]] (PMID 39367970)
- the compound affects the reaction [AADAC protein affects the reaction [Carbon Tetrachloride results in increased expression of HMOX1 mRNA]] (PMID 39367970)
- the compound affects the reaction [[AADAC protein affects the susceptibility to Acetaminophen] which affects the expression of HMOX1 mRNA] (PMID 39367970)
- the compound inhibits the reaction [TF protein results in increased activity of ACP5 protein] (PMID 31238089)
- TF protein inhibits the reaction [the compound results in decreased activity of ACP5 protein] (PMID 31238089)
- the compound inhibits the reaction [Cisplatin results in increased expression of ACSL4 protein] (PMID 38056807)
- the compound affects the reaction [TF protein affects the expression of ATP6V0D2 mRNA] (PMID 31238089)
- TF protein affects the reaction [the compound affects the expression of ATP6V0D2 mRNA] (PMID 31238089)
- the compound inhibits the reaction [Acrylonitrile results in decreased expression of BECN1 protein] (PMID 39615733)
- the compound inhibits the reaction [ferric ammonium citrate results in increased cleavage of CASP3 protein] (PMID 26318285)
- the compound inhibits the reaction [[Iron-Dextran Complex results in increased abundance of Iron] which results in increased expression of CTSK protein] (PMID 38971422)
- the compound inhibits the reaction [TF protein results in increased expression of CTSK mRNA] (PMID 31238089)
- TF protein affects the reaction [the compound results in decreased expression of CTSK mRNA] (PMID 31238089)
- [the compound co-treated with Benzene] results in increased expression of CYBB protein (PMID 35661779)
- the compound inhibits the reaction [Benzene results in increased expression of CYBB mRNA] (PMID 35661779)
- the compound inhibits the reaction [Tetrachlorodibenzodioxin results in increased expression of CYP1A1 mRNA] (PMID 10799651, 10823667)
- ferrous sulfate inhibits the reaction [the compound inhibits the reaction [Tetrachlorodibenzodioxin results in increased expression of CYP1A1 mRNA]] (PMID 10799651)
- the compound inhibits the reaction [ferric ammonium citrate results in decreased phosphorylation of DNM1L protein] (PMID 26318285)
- the compound inhibits the reaction [Benzene results in increased expression of FTH1 mRNA] (PMID 35661779)
- the compound inhibits the reaction [[Iron-Dextran Complex results in increased abundance of Iron] which results in increased expression of FTH1 protein] (PMID 38971422)
- the compound inhibits the reaction [Iron-Dextran Complex results in increased expression of FTH1 protein] (PMID 34044072)
- the compound inhibits the reaction [Valproic Acid results in decreased expression of FTH1 mRNA] (PMID 39147356)
- the compound inhibits the reaction [Benzene results in increased expression of FTL1 protein] (PMID 35661779)
- the compound inhibits the reaction [Valproic Acid results in decreased expression of FTL1 protein] (PMID 39147356)
- the compound inhibits the reaction [Benzene results in decreased expression of GCLC mRNA] (PMID 35661779)
- the compound inhibits the reaction [Acetaminophen results in increased expression of GPT protein] (PMID 39367970)
- the compound inhibits the reaction [Carbon Tetrachloride results in increased expression of GPT protein] (PMID 39367970)
- the compound inhibits the reaction [Benzene results in decreased expression of GPX4 mRNA] (PMID 35661779)
- the compound inhibits the reaction [Benzene results in decreased expression of GPX4 protein] (PMID 35661779)
- the compound inhibits the reaction [Busulfan results in decreased expression of GPX4 mRNA] (PMID 38220133)
- the compound inhibits the reaction [Busulfan results in decreased expression of GPX4 protein] (PMID 32416107, 38220133)
- the compound inhibits the reaction [butylbenzyl phthalate results in decreased expression of GPX4 protein] (PMID 39921026)
- the compound inhibits the reaction [Cisplatin results in decreased expression of GPX4 protein] (PMID 38056807)
- the compound inhibits the reaction [Valproic Acid results in decreased expression of GPX4 mRNA] (PMID 39147356)
- the compound inhibits the reaction [Valproic Acid results in decreased expression of GPX4 protein] (PMID 39147356)
- the compound inhibits the reaction [Diquat results in increased cleavage of GSDME protein] (PMID 38128689)
- the compound inhibits the reaction [[Iron-Dextran Complex results in increased abundance of Iron] which results in increased expression of HAMP protein] (PMID 38971422)
- 2-(2-amino-3-methoxyphenyl)-4H-1-benzopyran-4-one inhibits the reaction [the compound results in increased expression of HIF1A protein] (PMID 16527254)
- ferric citrate inhibits the reaction [the compound results in increased expression of HIF1A protein] (PMID 16527254)
- the compound inhibits the reaction [Carbon Tetrachloride results in increased expression of HMOX1 mRNA] (PMID 39367970)
- the compound inhibits the reaction [HMOX1 protein results in increased abundance of Superoxides] (PMID 18073186)
- the compound inhibits the reaction [Asbestos, Crocidolite results in increased secretion of IL1B protein] (PMID 18403674)
- the compound inhibits the reaction [TF protein results in increased expression of ITGB3 mRNA] (PMID 31238089)
- the compound affects the reaction [Magnetite Nanoparticles results in increased expression of LCN2 mRNA] (PMID 23086747)
- the compound inhibits the reaction [LCN2 protein results in decreased secretion of VEGFA protein] (PMID 17114340)
- [the compound co-treated with TNFSF11 protein] results in decreased phosphorylation of MAPK1 protein (PMID 31238089)
- the compound inhibits the reaction [[Hydrogen Peroxide co-treated with TNFSF11 protein] results in increased phosphorylation of MAPK1 protein] (PMID 31238089)
- [the compound co-treated with TNFSF11 protein] results in decreased phosphorylation of MAPK3 protein (PMID 31238089)
- the compound inhibits the reaction [[Hydrogen Peroxide co-treated with TNFSF11 protein] results in increased phosphorylation of MAPK3 protein] (PMID 31238089)
- the compound inhibits the reaction [[Iron-Dextran Complex results in increased abundance of Iron] which results in increased expression of MMP9 protein] (PMID 38971422)
- the compound inhibits the reaction [TF protein results in increased expression of MMP9 mRNA] (PMID 31238089)
- TF protein affects the reaction [the compound results in increased expression of MMP9 mRNA] (PMID 31238089)
- the compound inhibits the reaction [Busulfan results in decreased expression of NFE2L2 protein] (PMID 32416107)
- the compound inhibits the reaction [Valproic Acid results in decreased expression of NFE2L2 protein] (PMID 39147356)
- [the compound results in increased expression of NOS2 mRNA] which results in increased abundance of Nitric Oxide (PMID 18073202)
- the compound inhibits the reaction [butylbenzyl phthalate results in decreased expression of OCLN protein] (PMID 39921026)
- the compound results in increased expression of and affects the localization of PLAGL2 protein (PMID 11832486)
- 2-(2-amino-3-methoxyphenyl)-4H-1-benzopyran-4-one inhibits the reaction [the compound results in increased expression of PTGS2 protein] (PMID 16527254)
- the compound inhibits the reaction [Benzene results in increased expression of PTGS2 mRNA] (PMID 35661779)
- the compound inhibits the reaction [butylbenzyl phthalate results in increased expression of PTGS2 protein] (PMID 39921026)
- ferric citrate inhibits the reaction [the compound results in increased expression of PTGS2 protein] (PMID 16527254)
- the compound inhibits the reaction [Busulfan results in decreased expression of SLC40A1 protein] (PMID 32416107)
- the compound inhibits the reaction [Valproic Acid results in increased expression of SLC40A1 mRNA] (PMID 39147356)
- the compound inhibits the reaction [Benzene results in decreased expression of SLC7A11 mRNA] (PMID 35661779)
- the compound inhibits the reaction [Busulfan results in decreased expression of SLC7A11 protein] (PMID 38220133)
- the compound inhibits the reaction [Valproic Acid results in decreased expression of SLC7A11 mRNA] (PMID 39147356)
- the compound inhibits the reaction [Valproic Acid results in decreased expression of SLC7A11 protein] (PMID 39147356)
- the compound promotes the reaction [Benzene results in decreased expression of SLC7A11 protein] (PMID 35661779)
- the compound inhibits the reaction [SOD2 protein affects the reaction [Ethanol results in increased abundance of Iron]] (PMID 19063909)
- the compound inhibits the reaction [Ascorbic Acid results in increased expression of SP7 mRNA] (PMID 21467157)
- the compound affects the reaction [Magnetite Nanoparticles results in decreased expression of TFRC mRNA] (PMID 23086747)
- [the compound co-treated with Benzene] results in increased expression of TFRC protein (PMID 35661779)
- the compound inhibits the reaction [Valproic Acid results in increased expression of TFRC mRNA] (PMID 39147356)
- the compound promotes the reaction [Busulfan results in decreased expression of TFRC protein] (PMID 32416107)
- the compound inhibits the reaction [butylbenzyl phthalate results in decreased expression of TJP1 protein] (PMID 39921026)
- the compound inhibits the reaction [Asbestos, Crocidolite results in increased secretion of TNF protein] (PMID 10486238)
- the compound inhibits the reaction [[Iron-Dextran Complex results in increased abundance of Iron] which results in increased expression of TNFSF11] (PMID 38971422)

Effects on cell and tissue processes:
- the compound inhibits the reaction [ferric ammonium citrate results in increased activation of cysteine-type endopeptidase activity], in Hippocampus, Neurons, Cell Line (PMID 27481217)
- the compound results in increased apoptotic chromosome condensation, in CA1 Region, Hippocampal (PMID 39643152)
- [the compound results in increased neuron death] which results in increased apoptotic chromosome condensation, in CA1 Region, Hippocampal (PMID 39643152)
- the compound inhibits the reaction [Hemin results in increased apoptotic process], in Cell Line, Cerebral Cortex, Microvessels (PMID 20737478)
- the compound inhibits the reaction [[Iron-Dextran Complex results in increased abundance of Iron] which results in increased apoptotic process], in Osteocytes, Cell Line (PMID 38971422)
- the compound inhibits the reaction [[Iron-Dextran Complex results in increased abundance of Iron] which results in increased apoptotic process], in Osteocytes (PMID 38971422)
- the compound inhibits the reaction [Vitamin K 3 results in increased apoptotic process], in Thigh, Muscles, Cells, Cultured (PMID 12965111)
- the compound results in increased apoptotic process, in Embryonic Structures, Cell Line, Tumor (PMID 9202179)
- the compound results in decreased ATP hydrolysis activity, in Bone Marrow, Macrophages, Cells, Cultured, Mitochondria (PMID 31238089)
- [the compound affects autophagy] which results in decreased autolysosome, in Hippocampus, Neurons (PMID 39643152)
- [the compound affects autophagy] which results in decreased autophagosome, in Hippocampus, Neurons (PMID 39643152)
- the compound affects autophagy, in Hippocampus, Neurons (PMID 39643152)
- the compound inhibits the reaction [[Iron-Dextran Complex results in increased abundance of Iron] which results in increased bone resorption], in Spine, Cancellous Bone (PMID 38971422)
- the compound inhibits the reaction [[Iron-Dextran Complex results in increased abundance of Iron] which results in increased bone resorption], in Femur, Cortical Bone (PMID 38971422)
- the compound inhibits the reaction [[[Iron-Dextran Complex results in increased abundance of Iron] which results in increased bone resorption] which results in increased cleavage of COL1A1 protein], in Femur, Cancellous Bone (PMID 38971422)
- the compound inhibits the reaction [TF protein results in increased bone resorption], in Bone Marrow, Macrophages, Cells, Cultured (PMID 31238089)
- the compound results in decreased bone resorption, in Bone Marrow, Macrophages, Cells, Cultured (PMID 31238089)
- TF protein inhibits the reaction [the compound results in decreased bone resorption], in Bone Marrow, Macrophages, Cells, Cultured (PMID 31238089)
- the compound inhibits the reaction [Asbestos, Crocidolite results in increased cell death], in Macrophages (PMID 2540689)
- the compound inhibits the reaction [Ascorbic Acid analog results in increased cell death], in Breast, Cell Line, Tumor (PMID 20433922)
- the compound inhibits the reaction [mono-(2-ethylhexyl)phthalate results in increased cell death], in Leydig Cells, Cells, Cultured (PMID 34863575)
- the compound inhibits the reaction [mono-(2-ethylhexyl)phthalate results in increased cell death], in Sertoli Cells, Cells, Cultured (PMID 34863575)
- the compound inhibits the reaction [tert-Butylhydroperoxide results in increased cell death], in Thymus Gland, Tumor Cells, Cultured (PMID 8031150)
- the compound results in increased cell differentiation, in Embryonic Structures, Cell Line, Tumor (PMID 9202179)
- Ferric Compounds inhibits the reaction [the compound results in increased cell differentiation], in Embryonic Structures, Cell Line, Tumor (PMID 9202179)
- the compound inhibits the reaction [ferric ammonium citrate results in decreased cell population proliferation], in Hippocampus, Cell Line, Transformed (PMID 26318285)
- the compound inhibits the reaction [[Iron-Dextran Complex results in increased abundance of Iron] which results in increased cell population proliferation], in Osteocytes (PMID 38971422)
- the compound results in decreased cell population proliferation, in Embryonic Structures, Cell Line, Tumor (PMID 9202179)
- the compound inhibits the reaction [[Benzene affects cellular iron ion homeostasis] which results in increased abundance of Iron], in Bone Marrow Cells (PMID 35661779)

Compound: Deferoxamine (MeSH D003676)
